Sinensetin
KEGG compound C10186
Also called: 5,6,7,3',4'-Pentamethoxyflavone

## Properties
* Formula: C20H20O7
* Exact mass: 372.1209
* Mol weight: 372.37

## Classification
* Lipids > PK  Polyketides > PK12 Flavonoids > PK1211 Flavones and Flavonols
* Phytochemical compounds > Flavonoids > Flavonoids > Flavones

## Cross-references
* CAS: 2306-27-6
* PubChem: 12372
* LIPIDMAPS: LMPK12111250
* KNApSAcK: C00013596
* NIKKAJI: J94.519F
